Macrophage MSR1 is essential for maintaining M2-like activation and promoting BMSC osteogenic differentiation
Macrophage MSR1 promotes BMSC osteogenic differentiation and M2-like polarization by activating PI3K/AKT/GSK3β/β-catenin pathway. Shu-Jie Zhao, et al. Theranostics. 2020;10(1):17-35. PMC6929615, F10

Macrophage MSR1 is essential for maintaining M2-like activation and promoting BMSC osteogenic differentiation. In the communication between macrophages and BMSCs, MSR1 plays a crucial role in maintaining M2-like polarization and facilitating BMSC osteogenic differentiation. MSR1-mediated activation of PI3K/AKT/GSK3β/β-catenin signaling promotes BMSC osteogenic differentiation. Notably, PGC1α is regulated by MSR1-mediated PI3K/AKT/GSK3β/β-catenin signaling in the macrophages. Increased PGC1α promotes oxidative phosphorylation by enhancing mitochondrial biogenesis to maintain M2-like activation in macrophages.

Automatic matches of the figure's words to Homo sapiens gene names (unchecked): PIK3CA, PIK3CG, PIK3R3, PIK3R4, PIK3CB, PIK3CD, PIK3R5, PIK3R6, AKT2, AKT3, AKT1, GSK3B, CTNNB1, TCF7L2, PPARGC1A
